Curated chemical-gene interactions, Comparative Toxicogenomics Database
Organism: organism not stated

The compound results in decreased activity of protein:
- FLT3, JAK2 (PMID 21604762)

The compound results in decreased activity of protein mutant form:
- JAK2 (PMID 21604762)

Compound: 11-(2-pyrrolidin-1-ylethoxy)-14,19-dioxa-5,7,26-triazatetracyclo(19.3.1.1(2,6).1(8,12))heptacosa-1(25),2(26),3,5,8,10,12(27),16,21,23-decaene (MeSH C561234)
